Reaction: a limulus clotting factor B = an activated factor B
Not balanced or not checked.
Compounds:
- a limulus clotting factor B (MNXM12113; metacycM:LIMULUS-CLOTTING-FACTOR-B)
- an activated factor B (MNXM15669; metacycM:Activated-Factor-B)

The same reaction in each source database:
- ModelSEED: LIMULUS-CLOTTING-FACTOR-B = Activated-Factor-B

Names: limulus clotting factor C; 3.4.21.84-RXN.c; factor C; limulus factor C
EC numbers: 3.4.21.84 (limulus clotting factor C)
Source identifiers: ModelSEED rxn18110
MetaNetX MNXR174458
